Organism: Homo sapiens

Steps:

1. Defective LRAT does not esterify RBP1:atROL and FACYLs to atREs
Failed reaction: it does not take place, and no products form. Normal inputs: RCOO- [plasma membrane] + RBP1:atROL [cytosol]
Defective catalyst: LRAT S175R [endoplasmic reticulum membrane], lacking its normal O-palmitoyltransferase activity (EC 2.3.1)
Normally functioning lecithin retinol acyltransferase (LRAT) mediates the transfer of an acyl group onto all-trans-retinol (atROL), forming retinyl esters (REs), the storage form of retinoids. Defects in LRAT cause Leber congenital amaurosis type 14 (LCA14, MIM:613341), an autosomal recessive juvenile-onset retinal dystrophy affecting rod and cone photoreceptors. Leber congenital amaurosis (LCA) comprises a group of early-onset retinal dystrophies characterized by vision loss, nystagmus, and severe retinal dysfunction (Chung & Traboulsi 2009). Loss of function is caused by the mutants S175R, 396delAA (Thompson et al. 2001) and 217delAT (Senechal et al. 2006, den Hollander et al. 2007) (the latter two not displayed).
Where:
  RCOO- = fatty acid anion
  RBP1:atROL = complex of RBP1, atROL
  atROL = all-trans-retinol
PMID: 11381255, 17011878, 20006823, 18055821

Members (2): LRAT, RBP1

Pathway: Defective visual phototransduction due to LRAT loss of function
Reactome R-HSA-9918442

Part of: Retinoid cycle disease events

Normally functioning lecithin retinol acyltransferase (LRAT) mediates the transfer of an acyl group onto all-trans-retinol (atROL), forming retinyl esters (REs), the storage form of retinoids. Defects in LRAT cause Leber congenital amaurosis type 14 (LCA14, MIM:613341), an autosomal recessive juvenile-onset retinal dystrophy affecting rod and cone photoreceptors. Leber congenital amaurosis (LCA) comprises a group of early-onset retinal dystrophies characterized by vision loss, nystagmus, and severe retinal dysfunction (Chung & Traboulsi 2009).
PMID: 20006823